Possible Homo sapiens genes, matched automatically to the figure's text: RB1, AR, LEF1

Caption: Ingenuity pathway analysis (IPA) of miR-152-3p-target interactions in prostate cancer signalling. Prostate cancer signalling was among the top ten canonical pathways consisting of eight deregulated miR-152-3p target genes (highlighted in purple) i.e. FGFR3, IRS1, SOS2, HSP90AA1, KRAS, CDKN1B, CCND1 and PTEN where FGFR3 and IRS1 are closely related to PI3K and hence shown as a group. Some of the targets for e.g. HSP90, KRAS and SOS exist as a complex or group of genes. The p value was represented as −log p = 5.57 for the analysis.
Paper: A Plasma Biomarker Panel of Four MicroRNAs for the Diagnosis of Prostate Cancer. Farhana Matin, et al. Sci Rep. 2018;8:6653. PMC5923293, F6
Pathway figure: Ingenuity pathway analysis (IPA) of miR-152-3p-target interactions in prostate cancer signalling
